Organism: Pseudomonas aeruginosa PAO1
Location: Secreted (Potential)
General function: Involved in N-acetylmuramoyl-L-alanine amidase activity
Specific function: Hydrolyzes the link between N-acetylmuramoyl residues and L-amino acid residues in certain cell-wall glycopeptides

## Pathways
Cationic antimicrobial peptide (CAMP) resistance (pae01503)

## Metabolites
L-Alanine; L-alanine-D-glutamate-meso-2,6-diaminoheptanedioate; L-Alanine-D-glutamate-meso-2,6-diaminoheptanedioate-D-alanine; N-Acetyl-D-glucosamine(anhydrous)N-Acetylmuramic acid; N-Acetyl-D-glucosamine(anhydrous)N-Acetylmuramyl-tetrapeptide; N-Acetyl-D-glucosamine(anhydrous)N-Acetylmuramyl-tripeptide; N-Acetyl-D-muramoate; N-Acetylmuramoyl-Ala; Water

## Gene Ontology
Function: catalytic activity; hydrolase activity; hydrolase activity, acting on carbon-nitrogen (but not peptide) bonds; hydrolase activity, acting on carbon-nitrogen (but not peptide) bonds, in linear amides; N-acetylmuramoyl-L-alanine amidase activity
Process: aminoglycan metabolic process; carbohydrate metabolic process; glycosaminoglycan metabolic process; metabolic process; peptidoglycan catabolic process; peptidoglycan metabolic process; polysaccharide metabolic process; primary metabolic process

Protein: Probable N-acetylmuramoyl-L-alanine amidase AmiA (amiA, PA5538)